# Mutation-inactivated DUOX2 to TSH-DUOX2-TG signaling pathway
KEGG network element N00794, Homo sapiens
Type: Variant

Definition
TSHB -> TSHR -> GNAQ -> PLCB -> (Ca2+,DAG) -> PKC -> DUOX2* // H2O2

Steps
1. TSHB activates TSHR.
2. TSHR activates GNAQ.
3. GNAQ activates PLCB (PLCB1, PLCB2, PLCB3, PLCB4).
4. PLCB leads to (Ca2+,DAG) (Calcium cation, Diacylglycerol).
5. (Ca2+,DAG) activates PKC (PRKCA, PRKCB, PRKCG).
6. PKC activates DUOX2*.
7. DUOX2* has lost its interaction or reaction with H2O2 (Hydrogen peroxide).

Variants
50506v1 (DUOX2*)  DUOX2 mutation

Metabolites
Calcium cation (C00076)
Diacylglycerol (C00165)
Hydrogen peroxide (C00027)

Genes
TSHB; thyroid stimulating hormone subunit beta (GeneID 7252)
TSHR; thyroid stimulating hormone receptor (GeneID 7253)
GNAQ; G protein subunit alpha q (GeneID 2776)
PLCB1; phospholipase C beta 1 (GeneID 23236)
PLCB2; phospholipase C beta 2 (GeneID 5330)
PLCB3; phospholipase C beta 3 (GeneID 5331)
PLCB4; phospholipase C beta 4 (GeneID 5332)
PRKCA; protein kinase C alpha (GeneID 5578)
PRKCB; protein kinase C beta (GeneID 5579)
PRKCG; protein kinase C gamma (GeneID 5582)
DUOX2; dual oxidase 2 (GeneID 50506)

Network maps
TRH-TSH-TH signaling (nt06322)

Diseases
Thyroid dyshormonogenesis (H00251)

References
Peters C et al. DIAGNOSIS OF ENDOCRINE DISEASE: Congenital hypothyroidism: update and perspectives Eur J Endocrinol 179:R297-R317 (2018) doi:10.1530/EJE-18-0383
Vono-Toniolo J and Kopp P. Thyroglobulin gene mutations and other genetic defects associated with congenital hypothyroidism. Arq Bras Endocrinol Metabol 48:70-82 (2004) doi:10.1590/S0004-27302004000100009
Targovnik HM et al. Iodide handling disorders (NIS, TPO, TG, IYD). Best Pract Res Clin Endocrinol Metab 31:195-212 (2017) doi:10.1016/j.beem.2017.03.006
